Category: Acinar cells
Organism: Homo sapiens
Source: PanglaoDB, cell type

Members (48):
- AKR1C3, ALDOB, AMY2B, ANGPTL4, ANPEP, CEL, CELA1, CELA2A, CELA3A, CELA3B, CFB, CLPS, CPA1, CPA2, CPB1, CTRB1, CTRB2, CTRC, CXCL17, DUOXA2, GDF15, GSTA1, GSTA2, KLK1, LGALS2, LYZ, MUC1, OLFM4, P00688, PDZK1IP1, PLA2G1B, PNLIP, PNLIPRP1, PRSS1, PRSS2, PRSS3, PTF1A, RARRES2, RBPJL, REG1A, REG1B, REG3A, RNASE1, SERPINA3, SPINK1, SYCN, UBD, ZG16